Reaction: protein arginine iminohydrolase
KEGG reaction R02621

Equation
Protein-L-arginine + H2O <=> Protein L-citrulline + Ammonia

Compounds
H2O (C00001, H2O)
Ammonia (C00014, NH3)
Protein-L-arginine (C00613, C7H13N5O2R2)
Protein L-citrulline (C03022, C7H12N4O3R2)

Substrate-product pairs
Protein-L-arginine / Protein L-citrulline (RC00177)

Enzymes
protein-arginine deiminase (EC 3.5.3.15)

Cross-references
RHEA: 18092
